MNXR103922: RE3486

Reaction: 5-hydroperoxy-EPA = Leukotriene A5 + H2O
Mass and charge balanced.
Compounds:
- 5-hydroperoxy-EPA (MNXM1368530; biggM:CE6508), C20H29O4, charge -1, SMILES CCC=CCC=CCC=CCC=CC=CC(CCCC(=O)[O-])OO
- Leukotriene A5 (MNXM163421; biggM:CE7079), C20H27O3, charge -1, SMILES CC/C=C/C/C=C\C/C=C\C=C\C=C\[C@@H]1O[C@H]1CCCC(=O)[O-]
- H2O (WATER; mnx:WATER), H2O, charge 0, SMILES [H]O[H]

The same reaction in each source database:
- BiGG RE3486C (RE3486): H2O H2O + Leukotriene A5 = 5-hydroperoxy-EPA
- VMH RE3486C: 5-hydroperoxy-EPA => Water + leukotriene A5
